One subsystem of iECDH1ME8569_1439, a genome-scale metabolic model of Escherichia coli DH1: 1 reaction and 2 genes.
The model file names no subsystems; reactions are grouped by the subsystem or pathway that their identifiers have in BiGG, VMH, KEGG or MetaCyc, so a group may be only a fragment of its pathway.

- CO2 + H2O ⇌ H+ + Bicarbonate in the cytosol. HCO3 equilibration reaction (EC 4.2.1.1), encoded by can [ECDH1ME8569_0120] or cynT [ECDH1ME8569_0326].

Genes: can, cynT

Subsystem: Butanoate metabolism